# Hspb1 (heat shock protein family B (small) member 1)

Organism: Mus musculus
Source: TRRUST v2
Content: regulatory links found by sentence-based text mining and checked by hand

Activated targets (1):
- Cdkn1a (cyclin dependent kinase inhibitor 1A): PMID 12038984
